MNXR107895: 4-nitrophenol,NADH:oxygen oxidoreductase (2-hydroxylating)

Reaction: NADH (MNXM10) + H(+) (MNXM1) + 4-nitrophenol (MNXM526) + O2 (MNXM735438) = 4-nitrocatechol (MNXM1982) + NAD(+) (MNXM8) + H2O (WATER)
Mass and charge balanced.
EC numbers: 1.14.13.29 (4-nitrophenol 2-monooxygenase)

The same reaction in each source database:
- KEGG R03023 (4-nitrophenol,NADH:oxygen oxidoreductase (2-hydroxylating)): 4-Nitrophenol + Oxygen + NADH + H+ <=> 4-Nitrocatechol + NAD+ + H2O
- MetaCyc 4-NITROPHENOL-2-MONOOXYGENASE-RXN: 4-nitrophenol + NADH + dioxygen + 2 H+ => 4-nitrocatechol + NAD+ + H2O
- Rhea 12568: 4-nitrophenol + NADH + O2 + H(+) = 4-nitrocatechol + NAD(+) + H2O
- ModelSEED rxn02165 (4-nitrophenol,NADH:oxygen oxidoreductase (2-hydroxylating); 4-nitrophenol 2-monooxygenase; 4-nitrophenol hydroxylase; 4-nitrophenol-2-hydroxylase; R03023): NADH + O2 + H+ + PNP = H2O + NAD + 4-Nitrocatechol
